Relations of Homo sapiens PROCR in Comparative Toxicogenomics Database, through Pathway Commons
This database curates links between chemicals and genes. Its gene-to-gene pairs are inferred by rule, often only because both genes are linked to the same chemical, so the cited papers may not show a direct effect.

PROCR has its expression controlled by INS [PMID 28628672]; NOG [PMID 27188386]; PPARA [PMID 19710929]; TNF; TP53 [PMID 15016801].
PROCR has its state changed by ADAM17 [PMID 23774263]; AQP7 [PMID 11972053, 32406909]; AQP9 [PMID 11972053, 19341753, 32406909]; AS3MT [PMID 28537708, 32406909]; CTSL [PMID 23968587, 32406909]; FLOT1 [PMID 22669515, 25895662]; FLOT2 [PMID 22669515, 25895662]; GSTO1 [PMID 16930657, 32406909]; IL1B; PNP [PMID 12928150, 19248796, 32406909]; SLCO1B1 [PMID 16479312, 32406909]; TNF.
PROCR is affected by 17beta-estradiol [PMID 19619570]; 2,3,7,8-tetrachlorodibenzodioxine [PMID 19619570, 20106945, 21632981, 34747641]; 2-palmitoylglycerol [PMID 37199045]; 3-isobutyl-1-methyl-7H-xanthine [PMID 28628672]; 5-aza-2'-deoxycytidine [PMID 23300844]; 5-fluorouracil; 7,12-dimethyltetraphene [PMID 21527772]; Arsenic [PMID 25304211]; CGP 52608 [PMID 28238834]; Methylthiouracil [PMID 26298005]; N-nitrosodiethylamine [PMID 21527772]; O-methyleugenol [PMID 32234424]; Rosmarinic Acid [PMID 23774263]; acrolein [PMID 32699268]; actinomycin D [PMID 21527772]; aflatoxin B1 [PMID 20106945, 21527772, 21632981, 21641981, 27153756]; alpha-pinene [PMID 32699268]; arsenite(3-) [PMID 32406909]; benzo[a]pyrene [PMID 19770486, 20106945, 21632981, 21871943, 22316170, 26238291 and 2 more]; benzo[a]pyrene diol epoxide I [PMID 20382639, 26238291]; bisphenol A [PMID 28628672]; bisphenol F [PMID 28628672]; butanal [PMID 26079696]; butyric acid [PMID 34581912]; cadmium dichloride [PMID 26472689].
PROCR is affected by cisplatin [PMID 23300844, 27392435]; copper(II) sulfate [PMID 19549813]; cyclophosphamide [PMID 21527772]; cyclosporin A [PMID 20106945, 21632981]; dexamethasone [PMID 25047013, 28628672]; dicrotophos [PMID 28302478]; dorsomorphin [PMID 27188386]; doxorubicin [PMID 17172434]; entinostat [PMID 26272509, 27188386]; etoposide [PMID 21527772]; fluvastatin [PMID 16142594]; formaldehyde [PMID 23649840]; glutathione [PMID 17172434]; indometacin [PMID 28628672]; ivermectin [PMID 32959892]; methotrexate [PMID 17379860]; methyl methanesulfonate [PMID 21527772, 23649840]; nickel atom [PMID 24768652, 25583101]; ozone [PMID 32699268]; phorbol 13-acetate 12-myristate [PMID 23774263, 24632454, 26298005]; pirinixic acid [PMID 19710929]; propanal [PMID 26079696]; quercetin [PMID 21632981]; silicon dioxide [PMID 25895662]; tunicamycin [PMID 29453283].
PROCR is affected by valproic acid [PMID 23179753, 25979313, 26272509, 27188386, 28001369, 29154799]; volatile organic compound [PMID 32699268]; vorinostat [PMID 18769122, 26272509, 27188386]; withaferin A [PMID 24632454].
PROCR is in a complex with G3BP1; RORA.